KYAT1
Organism: Homo sapiens
Identifier: Q16773
Protein name: Kynurenine--oxoglutarate transaminase 1

Regulation collected from pathway and interaction resources:
1. AR (Androgen receptor) regulates transcription of KYAT1 [HTRIdb; PMID 20610535]
2. FOXP3 (Forkhead box protein P3) regulates transcription of KYAT1 [HTRIdb; PMID 20554955]
3. Binding partners, no direction known: KYAT1 [HINT, HPRD; PMID 19338303, 28097769, 7814371]

Intercellular roles and location: intracellular, receptor